Macrophage dynamics in diabetic wound dealing (CellML model, repository biosimulations/biosimulations-physiome)

Publication: PMID 16794927

This CellML version of the model runs in PCEnv to recreate the results in the published paper. The model has also been checked in COR and the units are consistent. This particular version of the model has alpha initially set to 0.8 and then to 0.2 at day 10 to represent wound healing in a diabetic patient who receives treatment after 10 days (figure 4).
Wounds in diabetic patients can take much longer to heal than they would in a healthy individual; some taking up to 18 months to heal properly. This suggests the normal wound healing process is disrupted in some way in diabetic patients, but despite intensive research, the mechanisms underlying this process are still relatively poorly understood. However, by piecing together the information which has been obtained, it is possible to develop a simple mathematical model of the wound healing process and how it is influenced by diabetes.
The first stage of the wound healing process is inflammation, and macrophages are some of the first cells to be recruited to the site of injury. They are derived from monocytes and they differentiate into one of three types depending on the chemical stimulus they receive, namely; cytocidal (or killer), inflammatory, and repair macrophages. Killer macrophages remove bacteria and other debris from the wound site by phagocytosis, inflammatory macrophages secrete cytokines and chemokines to attract fibroblasts and endothelial cells to the wound and encourage their proliferation, while repair macrophages help to remodel the extracellular matrix of the wound. The ratio of inflammatory to repair macrophages seems to be a key determinant of the rate of wound healing.
In diabetic patients cell proliferation is often impaired, endothelial cells are more likely to undergo apoptosis, blood glucose levels are elevated, blood vessel growth is impaired, and there can be decreased collagen deposition at the wound site. Macrophage removal to the lymph nodes may also be impaired, which might explain the presence of macrophages at the wound site long after the inflammatory stage when they would have normally been cleared in a healthy individual.
To date, mathematical models of wound healing have tended to focus on the cell proliferation and repair stages of the wound process. However, in diabetic patients it seems the inflammatory phase should be modelled instead. In the paper described here, Helen Waugh and Jonathan Sherratt address this issue by developing a basic mathematical model of the inflammatory stage of the wound healing process, in particular focusing on the behaviour of the macrophage populations. This model is discussed in the context of the available biological data, and simulations are also used to suggest potential treatment strategies.
The original paper reference is cited below:
Macrophage dynamics in diabetic wound dealing, Helen V. Waugh and Jonathan A. Sherratt, 2006, Bulletin of Mathematical Biology, 68, 197-207. PubMed ID: 16794927

Component phi_I
  values: phi_I = 200 cells per mm3
  d(phi_I)/dtime = alpha * K_T + k1 * k2 * phi_I * (1 - k3 * (phi_I + phi_R)) - d1 * phi_I
  total_macrophages = phi_R + phi_I
Component phi_R
  values: phi_R = 200 cells per mm3
  d(phi_R)/dtime = (1 - alpha) * K_T + k1 * k2 * phi_R * (1 - k3 * (phi_I + phi_R)) - d1 * phi_R
Component T
  values: T = 6 pg per mm3
  d(T)/dtime = k4 * phi_I - d2 * T
Component K_T
  values: tau1 = -2.47 mm6 cells per pg3 day, tau2 = 21.94 mm3 cells per pg2 day, tau3 = 6.41 cells per pg day, tau4 = 1.75 cells per mm3 day
  K_T = tau1 * T^3 + tau2 * T^2 + tau3 * T + tau4
Component model_parameters
  values: k1 = 0.05, k2 = 0.693 first order rate constant, k3 = 0.002 per cells per mm3, k4 = 0.07 second order rate constant, d1 = 0.2 first order rate constant, d2 = 9.1 first order rate constant
  alpha = {0.8 if time >= 0 and time <= 10; otherwise 0.2}